# Adenylate kinase isoenzyme 5 (gene Ak5, UniProt A4IFD0, BMDBP01155)

Organism: Bos taurus
Type: enzyme
EC: 2.7.4.3, 2.7.4.6
General function: Nucleotide transport and metabolism
Specific function: Nucleoside monophosphate (NMP) kinase that catalyzes the reversible transfer of the terminal phosphate group between nucleoside triphosphates and monophosphates. Active on AMP and dAMP with ATP as a donor. When GTP is used as phosphate donor, the enzyme phosphorylates AMP, CMP, and to a small extent dCMP. Also displays broad nucleoside diphosphate kinase activity.

## Associated metabolites
ADP